Organism: Bos taurus
Type: enzyme
General function: Amino acid transport and metabolism

Associated metabolites:
trans-Aconitic acid

Protein: SLC7A7 protein (gene SLC7A7, UniProt A6QPX4, BMDBP01666)